Pathway: L-serine biosynthesis
Organism: Paraburkholderia phymatum (strain DSM 17167 / CIP 108236 / LMG 21445 / STM815) (Burkholderia phymatum)

Class: Amino-acid biosynthesis

Sub-pathway: L-serine from 3-phospho-D-glycerate
Step 2 of 3: Phosphoserine aminotransferase, gene serC (Bphy_0740), UniProt B2JF00, EC 2.6.1.52
  O-phospho-L-serine + 2-oxoglutarate = 3-phosphooxypyruvate + L-glutamate [RHEA:14329]
  4-(phosphooxy)-L-threonine + 2-oxoglutarate = (R)-3-hydroxy-2-oxo-4-phosphooxybutanoate + L-glutamate [RHEA:16573]
  Cofactors: pyridoxal 5'-phosphate
  Location: Cytoplasm
  Evidence for the pathway: by sequence model
